Reaction: a UDP-3-O-[(3R)-3-hydroxyacyl]-N-acetyl-alpha-D-glucosamine + H2O = acetate + a UDP-3-O-[(3R)-3-hydroxyacyl]-alpha-D-glucosamine
Not balanced or not checked.
Compounds:
- a UDP-3-O-[(3R)-3-hydroxyacyl]-N-acetyl-alpha-D-glucosamine (MNXM1133687; chebi:173225), C20H28N3O19P2*, charge -2, SMILES [*][C@@H](O)CC(=O)O[C@H]1[C@H](O)[C@@H](CO)O[C@H](OP(=O)([O-])OP(=O)([O-])OC[C@H]2O[C@@H](N3C=CC(=O)NC3=O)[C@H](O)[C@@H]2O)[C@@H]1NC(C)=O
- H2O (WATER; mnx:WATER), H2O, charge 0, SMILES [H]O[H]
- acetate (MNXM26; chebi:30089), C2H3O2, charge -1, SMILES CC(=O)[O-]
- a UDP-3-O-[(3R)-3-hydroxyacyl]-alpha-D-glucosamine (MNXM742121; chebi:137740), C18H27N3O18P2*, charge -1, SMILES [*][C@@H](O)CC(=O)O[C@@H]1[C@@H]([NH3+])[C@@H](OP(=O)([O-])OP(=O)([O-])OC[C@H]2O[C@@H](N3C=CC(=O)NC3=O)[C@H](O)[C@@H]2O)O[C@H](CO)[C@H]1O

The same reaction in each source database:
- Rhea: a UDP-3-O-[(3R)-3-hydroxyacyl]-N-acetyl-alpha-D-glucosamine + H2O = a UDP-3-O-[(3R)-3-hydroxyacyl]-alpha-D-glucosamine + acetate

Names: UDP-3-O-acyl-N-acetylglucosamine deacetylase
EC numbers: 3.5.1.108 (UDP-3-O-acyl-N-acetylglucosamine deacetylase)
Source identifiers: Rhea 67816
MetaNetX MNXR200993
